phosphatidylinositol-3,4,5-trisphosphate 5-phosphatase
Rhea reaction RHEA:25528

Enzyme classification: EC 3.1.3.86, phosphatidylinositol-3,4,5-trisphosphate 5-phosphatase
Equation: a 1,2-diacyl-sn-glycero-3-phospho-(1D-myo-inositol-3,4,5-trisphosphate) + H2O = a 1,2-diacyl-sn-glycero-3-phospho-(1D-myo-inositol-3,4-bisphosphate) + phosphate
Participants:
- a 1,2-diacyl-sn-glycero-3-phospho-(1D-myo-inositol-3,4,5-trisphosphate) [1-phosphatidyl-1D-myo-inositol 3,4,5-trisphosphate(7−)]: CHEBI:57836; formula C11H13O22P4R2, charge -7; SMILES *C(=O)OC[C@H](COP(=O)([O-])O[C@H]1[C@H](O)[C@@H](OP(=O)([O-])[O-])[C@H](OP(=O)([O-])[O-])[C@@H](OP(=O)([O-])[O-])[C@H]1O)OC(*)=O
- H2O [water]: CHEBI:15377; formula H2O, charge 0; SMILES O
- a 1,2-diacyl-sn-glycero-3-phospho-(1D-myo-inositol-3,4-bisphosphate) [1-phosphatidyl-1D-myo-inositol 3,4-bisphosphate(5−)]: CHEBI:57658; formula C11H14O19P3R2, charge -5; SMILES *C(=O)OC[C@H](COP(=O)([O-])O[C@H]1[C@H](O)[C@@H](O)[C@H](OP(=O)([O-])[O-])[C@@H](OP(=O)([O-])[O-])[C@H]1O)OC(*)=O
- phosphate [hydrogenphosphate]: CHEBI:43474; formula HO4P, charge -2; SMILES O=P([O-])([O-])O
Reaction SMILES (left to right): *C(=O)OC[C@]([H])(COP(=O)([O-])O[C@H]1[C@H](O)[C@@H](OP(=O)([O-])[O-])[C@H](OP(=O)([O-])[O-])[C@@H](OP(=O)([O-])[O-])[C@H]1O)OC(*)=O.[H]O[H]>>*C(=O)OC[C@]([H])(COP(=O)([O-])O[C@H]1[C@H](O)[C@@H](O)[C@H](OP(=O)([O-])[O-])[C@@H](OP(=O)([O-])[O-])[C@H]1O)OC(*)=O.O=P([O-])([O-])O
Status: approved, chemically balanced.
Gene Ontology function: GO:0034485 phosphatidylinositol-3,4,5-trisphosphate 5-phosphatase activity
Cross-references: MetaCyc RXN-10036; KEGG R09827
General form of 2 reaction(s):
- 1,2-dioctanoyl-sn-glycero-3-phospho-(1D-myo-inositol-3,4,5-trisphosphate) + H2O = 1,2-dioctanoyl-sn-glycero-3-phospho-(1D-myo-inositol-3,4-bisphosphate) + phosphate (RHEA:43548)
- 1,2-dihexadecanoyl-sn-glycero-3-phospho-(1D-myo-inositol-3,4,5-trisphosphate) + H2O = 1,2-dihexadecanoyl-sn-glycero-3-phospho-(1D-myo-inositol-3,4-bisphosphate) + phosphate (RHEA:43556)

Enzymes curated in Swiss-Prot (39 proteins, 10 organisms):
- Arabidopsis thaliana (Mouse-ear cress): IP5P7, Type IV inositol polyphosphate 5-phosphatase 7 (Q0WQ41; experimental; PMID:19473324, PMID:21677096, PMID:23658066); IP5P11, Type IV inositol polyphosphate 5-phosphatase 11 (Q5EAF2; experimental; PMID:15181205); IP5P15, Type II inositol polyphosphate 5-phosphatase 15 (Q84W55; experimental; PMID:15539468); IP5P3, Type IV inositol polyphosphate 5-phosphatase 3 (Q8H0Z6; experimental; PMID:21677096); IP5P6, Type IV inositol polyphosphate 5-phosphatase 6 (Q9LR47; experimental; PMID:19473324); IP5P9, Type IV inositol polyphosphate 5-phosphatase 9 (Q9SIS4; experimental; PMID:23658066); IP5P14, Type II inositol polyphosphate 5-phosphatase 14 (Q9SKB7; experimental; PMID:15574849)
- Homo sapiens (Human): SYNJ2, Polyphosphatidylinositol phosphatase SYNJ2 (O15056; physiological direction left-to-right; experimental; PMID:11084340, PMID:23076136); INPPL1, Phosphatidylinositol 3,4,5-trisphosphate 5-phosphatase 2 (O15357; physiological direction left-to-right; experimental; PMID:10194451, PMID:16824732, PMID:9660833); SYNJ1, Polyphosphatidylinositol phosphatase SYNJ1 (O43426; physiological direction left-to-right; experimental; PMID:27435091, PMID:33349335); OCRL, Inositol polyphosphate 5-phosphatase OCRL (Q01968; physiological direction left-to-right; experimental; PMID:10764818, PMID:15474001); FIG4, Polyphosphoinositide phosphatase (Q92562; physiological direction left-to-right; experimental; PMID:17556371); INPP5D, Phosphatidylinositol 3,4,5-trisphosphate 5-phosphatase 1 (Q92835; physiological direction left-to-right; experimental; PMID:10764818, PMID:8723348, PMID:8769125); INPP5K, Inositol polyphosphate 5-phosphatase K (Q9BT40; physiological direction left-to-right; experimental; PMID:10753883, PMID:16824732); INPP5E, Phosphatidylinositol polyphosphate 5-phosphatase type IV (Q9NRR6; physiological direction left-to-right; experimental; PMID:10764818); PTPRQ, Phosphatidylinositol phosphatase PTPRQ (Q9UMZ3; physiological direction left-to-right; curator inference; PMID:23897475)
- Mus musculus (Mouse): Ptprq, Phosphatidylinositol phosphatase PTPRQ (P0C5E4; physiological direction left-to-right; by similarity); Ocrl, Inositol polyphosphate 5-phosphatase OCRL (Q6NVF0; physiological direction left-to-right; by similarity); Inppl1, Phosphatidylinositol 3,4,5-trisphosphate 5-phosphatase 2 (Q6P549; physiological direction left-to-right; experimental; PMID:10958682); Inpp5k, Inositol polyphosphate 5-phosphatase K (Q8C5L6; by similarity); Synj1, Polyphosphatidylinositol phosphatase SYNJ1 (Q8CHC4; physiological direction left-to-right; by similarity); Fig4, Polyphosphoinositide phosphatase (Q91WF7; physiological direction left-to-right; by similarity); Synj2, Polyphosphatidylinositol phosphatase SYNJ2 (Q9D2G5; physiological direction left-to-right; by similarity); Inpp5d, Phosphatidylinositol 3,4,5-trisphosphate 5-phosphatase 1 (Q9ES52; experimental; PMID:8643691, PMID:8654924, PMID:9341117); Inpp5e, Phosphatidylinositol polyphosphate 5-phosphatase type IV (Q9JII1; physiological direction left-to-right; experimental; PMID:10806194)
- Rattus norvegicus (Rat): Ocrl, Inositol polyphosphate 5-phosphatase OCRL (D3ZGS3; physiological direction left-to-right; by similarity); Synj2, Polyphosphatidylinositol phosphatase SYNJ2 (O55207; physiological direction left-to-right; by similarity); Ptprq, Phosphatidylinositol phosphatase PTPRQ (O88488; physiological direction left-to-right; experimental; PMID:12802008); Inpp5d, Phosphatidylinositol 3,4,5-trisphosphate 5-phosphatase 1 (P97573; experimental; PMID:8910587); Synj1, Polyphosphatidylinositol phosphatase SYNJ1 (Q62910; physiological direction left-to-right; by similarity); Inpp5e, Phosphatidylinositol polyphosphate 5-phosphatase type IV (Q9WVR1; physiological direction left-to-right; by similarity); Inppl1, Phosphatidylinositol 3,4,5-trisphosphate 5-phosphatase 2 (Q9WVR3; physiological direction left-to-right; experimental; PMID:11238900)
- Sus scrofa (Pig): INPPL1, Phosphatidylinositol 3,4,5-trisphosphate 5-phosphatase 2 (D7PF45; physiological direction left-to-right; experimental; PMID:12847108)
- Bos taurus (Bovine): SYNJ1, Polyphosphatidylinositol phosphatase SYNJ1 (O18964; physiological direction left-to-right; by similarity)
- Canis lupus familiaris (Dog) (Canis familiaris): INPPL1, Phosphatidylinositol 3,4,5-trisphosphate 5-phosphatase 2 (A0A8I3NFE2; physiological direction left-to-right; by similarity)
- Danio rerio (Zebrafish) (Brachydanio rerio): inppl1b, Phosphatidylinositol 3,4,5-trisphosphate 5-phosphatase 2B (Q2I6J0; by similarity); inppl1a, Phosphatidylinositol 3,4,5-trisphosphate 5-phosphatase 2A (Q2I6J1; physiological direction left-to-right; by similarity)
- Pan troglodytes (Chimpanzee): INPP5E, Phosphatidylinositol polyphosphate 5-phosphatase type IV (A0FI79; physiological direction left-to-right; by similarity)
- Xenopus laevis (African clawed frog): inpp5d, Phosphatidylinositol 3,4,5-trisphosphate 5-phosphatase 1 (Q6P4S2; by similarity)

Literature: PMID:21677096, PMID:8643691, PMID:12847108, PMID:8654924, PMID:9824312, PMID:10764818, PMID:8769125, PMID:21624956, PMID:23658066, PMID:10194451
